Drug: Licase (alpha Amylase), aluminum hydroxide, dried, magnesium carbonate, sodium bicarbonate and precipitated calcium carbonate
KEGG drug D08708
Also called: AM (TN); NS (TN)

Properties:
* Component: Licase (alpha Amylase), Aluminum hydroxide, dried, Magnesium carbonate, Sodium bicarbonate, Precipitated calcium carbonate, Cinnamon bark, Picrasma wood, Ginger, Fennel, Glycyrrhiza, Phellodendron bark

Efficacy:
* Stomachic

Classification:
* Therapeutic category of drugs in Japan > 2  Agents affecting individual organs > 23  Digestive organ agents > 233  Stomachics and digestives > 2339  Others

Comment:
* Therapeutic category: 2339
* Product: D08708<JP>

Cross-references:
* PubChem: 96025391
